D-Nopaline (cpd01162) in ModelSEED biochemistry

formula C11H19N4O6, charge -1, mass 303.0; SMILES NC(=[NH2+])NCCC[C@H]([NH2+][C@H](CCC(=O)[O-])C(=O)[O-])C(=O)[O-]; InChIKey LMKYZBGVKHTLTN-NKWVEPMBSA-M

Synonyms: (2R)-2-{[(1S)-4-{[amino(iminio)methyl]amino}-1-carboxylatobutyl]azaniumyl}pentanedioate; N2-(D-1,3-dicarboxypropyl)-L-arginine; D-nopalinate; D-nopalinate anion; N-[(1S)-4-Carbamimidamido-1-carboxybutyl]-D-glutamic acid; N-[4-[(Aminoiminomethyl)amino]-1-carboxybutyl]-D-glutamic acid(ECL); N2-(D-1,3-Dicarboxypropyl)-L-arginine; Nopaline

KEGG C01682; MetaCyc CPD-308; ChEBI 58074; BiGG nop

Consumed in:
- H2O + NADP + D-Nopaline <=> NADPH + 2-Oxoglutarate + L-Arginine + H+ (rxn00403, EC 1.5.1.19)
- H2O + D-Nopaline + Acceptor <=> 2-Oxoglutarate + L-Arginine + Donor-H2 (rxn19374, EC 1.5.1.19)